EGFR-ERBB3
Signalling relations curated in SPIKE. Organism: Homo sapiens.

Complex with members: EGFR, ERBB3
Downstream: EGFR-ERBB3 activates (+) PI3K by physical interaction, acting on PIK3R1 [Mitsudomi 2009, PMID 19922469]